Organism: Saccharomyces cerevisiae S288C
EC: 2.4.1.11
General function: Involved in glycogen (starch) synthase activity
Specific function: Transfers the glycosyl residue from UDP-Glc to the non- reducing end of alpha-1,4-glucan. Is believed to regulate the synthesis of glycogen

## Pathways
Starch and sucrose metabolism (PW002481); Starch and sucrose metabolism (ec00500)

## Metabolites
Uridine diphosphate glucose; Uridine 5'-diphosphate; UDP-D-glucose; hydron; Glycogen; water

## Gene Ontology
Function: UDP-glycosyltransferase activity; UDP-glucosyltransferase activity; glycogen (starch) synthase activity; catalytic activity; transferase activity; transferase activity, transferring glycosyl groups
Process: small molecule metabolic process; alcohol metabolic process; monosaccharide metabolic process; hexose metabolic process; glucose metabolic process; glycogen metabolic process; glycogen biosynthetic process; metabolic process

## References
PMID 2123485, PMID 7670463, PMID 11875433, PMID 14562106, PMID 17330950, PMID 17287358, PMID 17563356, PMID 18407956

Protein: Glycogen [starch] synthase isoform 1 (GSY1, YFR015C, UniProt P23337)